Relations of Homo sapiens NDUFB10 in Comparative Toxicogenomics Database, through Pathway Commons
Gene-to-gene relations here were derived automatically, often by joining two papers through a shared chemical. They need not mean that one gene acts on the other.

NDUFB10 has its state changed by AQP7 [PMID 11972053, 32406909]; AQP9 [PMID 11972053, 19341753, 32406909]; AS3MT [PMID 28537708, 32406909]; CTSL [PMID 23968587, 32406909]; GSTO1 [PMID 16930657, 32406909]; PNP [PMID 12928150, 19248796, 32406909]; SLCO1B1 [PMID 16479312, 32406909].
NDUFB10 is affected by 4,4'-sulfonyldiphenol [PMID 34186270]; 5-fluorouracil [PMID 34151400]; Bisphenol B [PMID 34186270]; Lactic Acid [PMID 30851411]; arsenite(3-) [PMID 32406909]; atrazine [PMID 22378314]; benzo[a]pyrene [PMID 27901495]; bisphenol A [PMID 31601247, 34186270, 35598803, 37567409]; bisphenol F [PMID 34186270]; chloropicrin [PMID 26352163]; copper(II) sulfate [PMID 19549813]; cyclosporin A [PMID 20106945, 25562108]; diazinon [PMID 22964155]; disodium selenite [PMID 18175754]; doxorubicin [PMID 29803840]; hydralazine [PMID 17183730]; ivermectin [PMID 32959892]; lipopolysaccharide [PMID 31059760]; methyl methanesulfonate [PMID 23649840]; niclosamide [PMID 22576131]; paracetamol [PMID 25704631, 31059760]; perfluorooctanoic acid [PMID 26879310]; temozolomide [PMID 31758290]; valproic acid [PMID 17183730, 27188386, 29154799, 29501571].
NDUFB10 is in a complex with G3BP1.